Pathway: glycine biosynthesis
Organism: Halobacterium salinarum (strain ATCC 29341 / DSM 671 / R1)

Class: Amino-acid biosynthesis

Sub-pathway: glycine from L-serine
Step 1 of 1: Serine hydroxymethyltransferase, gene glyA (OE_3036F), UniProt B0R5J9, EC 2.1.2.1
  (6R)-5,10-methylene-5,6,7,8-tetrahydrofolate + glycine + H2O = (6S)-5,6,7,8-tetrahydrofolate + L-serine [RHEA:15481]
  Cofactors: pyridoxal 5'-phosphate
  Location: Cytoplasm
  Evidence for the pathway: by sequence model
